uncharacterized protein
KEGG ortholog K09956

Functional classification
* KEGG Orthology (KO) > Not Included in Pathway or Brite > Poorly characterized > Function unknown

Genes in model organisms
* Pseudomonas aeruginosa PAO1: PA4090

Cross-references
* COG: COG3553
